# Decaprenol phosphate
KEGG compound C02970
Also called: mono-trans, poly-cis-Decaprenyl phosphate; trans,octacis-Decaprenyl phosphate

## Properties
  Formula: C50H83O4P
  Exact mass: 778.6029
  Mol weight: 779.16

## Reactions
  beta-D-Mannosylphosphodecaprenol + 1,6-alpha-D-Mannosyloligosaccharide <=> Decaprenol phosphate + 1,6-alpha-D-Mannosyl-1,6-alpha-D-mannosyloligosaccharide (R06046, EC 2.4.1.199)
  beta-D-Mannosylphosphodecaprenol + 1,6-alpha-D-Mannosyloligosaccharide(n) <=> Decaprenol phosphate + 1,6-alpha-D-Mannosyloligosaccharide(n+1) (R06074, EC 2.4.1.199)
  Decaprenol phosphate + 5-Phospho-alpha-D-ribose 1-diphosphate <=> trans,octacis-Decaprenylphospho-beta-D-ribofuranose 5-phosphate + Diphosphate (R10095, EC 2.4.2.45)
  UDP-N-acetyl-alpha-D-glucosamine + Decaprenol phosphate <=> UMP + N-Acetyl-alpha-D-glucosaminyl-diphospho-trans,octacis-decaprenol (R10137, EC 2.7.8.35)
  beta-D-Mannosylphosphodecaprenol + Triacylated phosphatidyl-myo-inositol tetramannoside <=> Decaprenol phosphate + Triacylated phosphatidyl-myo-inositol pentamannoside (R11997, EC 2.4.1.-)
  beta-D-Mannosylphosphodecaprenol + Tetraacylated phosphatidyl-myo-inositol tetramannoside <=> Decaprenol phosphate + Tetraacylated phosphatidyl-myo-inositol pentamannoside (R11998, EC 2.4.1.-)
  UDP-N-acetyl-D-glucosamine + Decaprenol phosphate <=> UMP + GlcNAc-pyrophosphoryldecaprenol (R12075, EC 2.7.8.35)

## Pathways
  Arabinogalactan biosynthesis - Mycobacterium (map00572)
  Metabolic pathways (map01100)

## Modules
  Galactofuranan biosynthesis, decaprenyl phosphate + UDP-GlcNAc (+ dTDP-Rha/UDP-Galf) => GL-5 (M00888)

## Classification
  Lipids > PR  Prenol lipids > PR03 Polyprenols > PR0302 Bactoprenol monophosphates

## Cross-references
  PubChem: 5883
  ChEBI: 16477 66867
  LIPIDMAPS: LMPR03020008
  PDB-CCD: DSL[PDBj]
  J-GLOBAL: J2.740.298D
